ModelSEED biochemistry: EC 3.4.14

16 reactions.

DAP I (rxn18050): Peptides <=> DIPEPTIDES. EC 3.4.14.1; MetaCyc 3.4.14.1-RXN; also called cathepsin C; dipeptide arylamidase I; dipeptidyl aminopeptidase I; dipeptidyl transferase; not balanced as written (MI:C:4/H:6/N:2/O:3/R:1)
unnamed reaction (rxn41704): H2O + Dipeptidyl-Peptidase-I-Substrates <=> H+ + DIPEPTIDES + Peptides-holder. EC 3.4.14.1; MetaCyc 3.4.14.1-RXN
unnamed reaction (rxn41622): H2O + Dipeptidyl-Peptidase-II-Substrates <=> H+ + DIPEPTIDES + Peptides-holder. EC 3.4.14.2; MetaCyc 3.4.14.2-RXN
unnamed reaction (rxn40528): H2O + Dipeptidyl-Peptidase-III-Substrates <=> H+ + DIPEPTIDES + Peptides-holder. EC 3.4.14.4; MetaCyc 3.4.14.4-RXN
lymphocyte antigen CD26 (rxn18055): H2O + POLYPEPTIDE <=> DIPEPTIDES + Peptides. EC 3.4.14.5; MetaCyc 3.4.14.5-RXN; also called DPP IV/CD26; Gly-Pro naphthylamidase; T cell triggering molecule Tp103; X-PDAP; not balanced as written (CPDFORMERROR)
unnamed reaction (rxn41795): H2O + Dipeptidyl-Peptidase-IV-Substrates <=> H+ + DIPEPTIDES + Peptides-holder. EC 3.4.14.5; MetaCyc 3.4.14.5-RXN
dipeptidyl tetrapeptide hydrolase (rxn18056): H2O + Tetrapeptides <=> 2 DIPEPTIDES. EC 3.4.14.6; MetaCyc 3.4.14.6-RXN; also called dipeptidyl ligase; dipeptidyl-dipeptidase; tetrapeptide dipeptidase
Ala-Gly-Ala-Gly-ligase (rxn19569): H2O + ala-gly-ala-gly <=> 2 L-alanylglycine. EC 3.4.14.6; dG'0 -1.2 +/- 0.5 kcal/mol (eQuilibrator); MetaCyc DIPEPTIDYL-DIPEPTIDASE-RXN; also called Ala-Gly-Ala-Gly-dipeptidase
unnamed reaction (rxn42690): H2O + Tripeptidyl-Peptidase-I-Substrates <=> H+ + TRIPEPTIDES + Peptides-holder. EC 3.4.14.9; MetaCyc 3.4.14.9-RXN
tripeptidyl peptidase (rxn18051): H2O + POLYPEPTIDE <=> Peptides + TRIPEPTIDES. EC 3.4.14.10; MetaCyc 3.4.14.10-RXN, 3.4.14.9-RXN; also called TPP; tripeptidyl aminopeptidase; tripeptidyl aminopeptidase II; tripeptidyl peptidase II; not balanced as written (CPDFORMERROR)
unnamed reaction (rxn42490): H2O + Tripeptidyl-Peptidase-II-Substrates <=> H+ + TRIPEPTIDES + Peptides-holder. EC 3.4.14.10; MetaCyc 3.4.14.10-RXN
X-Pro dipeptidyl-peptidase (rxn18052): H2O + General-Protein-Substrates <=> DIPEPTIDES + Peptides. EC 3.4.14.11; MetaCyc 3.4.14.11-RXN; also called PepX; X-prolyl dipeptidyl aminopeptidase; X-prolyl dipeptidyl peptidase; Xaa-Pro dipeptidyl-peptidase; not balanced as written (MI:H:-1/O:-1/R:-1|CI:-1)
unnamed reaction (rxn45424): H2O + Xaa-Pro-Dipeptidyl-Peptidase-Substrates <=> N-Terminal amino acid + Dipeptides-With-Proline-Carboxy. EC 3.4.14.11; MetaCyc 3.4.14.11-RXN
prolyltripeptidyl amino peptidase (rxn18053): Peptides-with-pro-in-3rd-position <=> Peptides + Prolyltripeptides. EC 3.4.14.12; MetaCyc 3.4.14.12-RXN; also called PTP-A; TPP; Xaa-Xaa-Pro tripeptidyl-peptidase; prolyl tripeptidyl peptidase; not balanced as written (MI:C:-2/H:-2/N:-1/R:-1|CI:-1)
unnamed reaction (rxn44323): H2O + Peptides-with-pro-in-3rd-position <=> N-Terminal amino acid + Prolyltripeptides. EC 3.4.14.12; MetaCyc 3.4.14.12-RXN
unnamed reaction (rxn46375): H2O + Peptide-N-terminal-L-Ala-g-D-Glu-Lys <=> L-alanine-D-glutamate + Peptide-with-N-terminal-Lysine. EC 3.4.14.13; MetaCyc RXN-16287